MNXR171571: reaction in the MetaNetX namespace

Reaction: a 5'-end (N(7)-methyl 5'-triphosphoguanosine)-adenosine in mRNA (MNXM1091132) + S-adenosyl-L-methionine (MNXM1363767) = a 5'-end (N(7)-methyl 5'-triphosphoguanosine)-(2'-O-methyl-adenosine) in mRNA (MNXM1091134) + S-adenosyl-L-homocysteine (MNXM1102167)
Not balanced or not checked.

The same reaction in each source database:
- Rhea 60860: a 5'-end (N(7)-methyl 5'-triphosphoguanosine)-adenosine in mRNA + S-adenosyl-L-methionine = a 5'-end (N(7)-methyl 5'-triphosphoguanosine)-(2'-O-methyl-adenosine) in mRNA + S-adenosyl-L-homocysteine + H(+)
